Relations of Homo sapiens SERPINA13P in Comparative Toxicogenomics Database, through Pathway Commons
Gene-to-gene relations here were derived automatically, often by joining two papers through a shared chemical. They need not mean that one gene acts on the other.

SERPINA13P is affected by CGP 52608 [PMID 28238834]; benzo[a]pyrene [PMID 27901495]; bisphenol A [PMID 31601247]; clothianidin [PMID 31626844].
SERPINA13P is in a complex with RORA.